microRNA: hsa-miR-4277
Species: Homo sapiens
Database: miRTarBase
Content: experimentally tested microRNA to target interactions; genes are those of the organism named

Weak evidence from HITS-CLIP, PMID 19536157 (8):
- MSX2 (msh homeobox 2)
- LRRC3C (leucine rich repeat containing 3C)
- METAP2 (methionyl aminopeptidase 2)
- MCM8 (minichromosome maintenance 8 homologous recombination repair factor)
- CCBE1 (collagen and calcium binding EGF domains 1)
- CHCHD3 (coiled-coil-helix-coiled-coil-helix domain containing 3)
- PLCE1 (phospholipase C epsilon 1)
- PNMA3 (PNMA family member 3)

Weak evidence from HITS-CLIP, PMID 23313552 (2):
C1orf50, ZNF460

Weak evidence from HITS-CLIP, PMID 23706177 (1):
UBXN2A

Weak evidence from HITS-CLIP, PMID 23824327 (12):
- AQR (aquarius intron-binding spliceosomal factor)
- ARID2 (AT-rich interaction domain 2)
- CAV1 (caveolin 1)
- NPTXR (neuronal pentraxin receptor)
- PCNX2 (pecanex 2)
- PPP1R15A (protein phosphatase 1 regulatory subunit 15A)
- RSKR (ribosomal protein S6 kinase related)
- SHISA9 (shisa family member 9)
- SLC22A9 (solute carrier family 22 member 9)
- SYT2 (synaptotagmin 2)
- ZNF487 (zinc finger protein 487)
- ZNF592 (zinc finger protein 592)

Weak evidence from HITS-CLIP, PMID 27418678 (2):
EHD3, PIK3CB

Weak evidence from PAR-CLIP, PMID 20371350 (4):
- RANBP1 (RAN binding protein 1)
- SKI (SKI proto-oncogene)
- SMCR8 (SMCR8-C9orf72 complex subunit)
- DUSP3 (dual specificity phosphatase 3)

Weak evidence from PAR-CLIP, PMID 21572407 (4):
EPHA4, PIP4P1, SETD5, MSMO1

Weak evidence from PAR-CLIP, PMID 22012620 (7):
ATF3, CCDC43, DDI2, KCTD10, PLGRKT, TRIM4, ZNF451

Weak evidence from PAR-CLIP, PMID 22100165 (2):
- ACSL6 (acyl-CoA synthetase long chain family member 6)
- DEK (DEK proto-oncogene)

Weak evidence from PAR-CLIP, PMID 22291592 (1):
- ZNF736 (zinc finger protein 736)

Weak evidence from PAR-CLIP, PMID 23446348 (4):
NUP42, MTHFD2, HNRNPU, RRAGD

Weak evidence from PAR-CLIP, PMID 23592263 (7):
DDX6, KCTD20, MKNK2, NOVA2, PEG10, TRIB3, ZNFX1

Weak evidence from PAR-CLIP, PMID 24398324 (2):
- LRATD2 (LRAT domain containing 2)
- G3BP2 (G3BP stress granule assembly factor 2)

Weak evidence from PAR-CLIP, PMID 26701625 (4):
- FZR1 (fizzy and cell division cycle 20 related 1)
- NEMP2 (nuclear envelope integral membrane protein 2)
- POTEG (POTE ankyrin domain family member G)
- POTEM (POTE ankyrin domain family member M)

Weak evidence from PAR-CLIP, PMID 27292025 (4):
- DTWD1 (DTW motif tRNA-uridine aminocarboxypropyltransferase 1)
- H2BC7 (H2B clustered histone 7)
- GPRIN2 (G protein regulated inducer of neurite outgrowth 2)
- SURF2 (surfeit 2)
